KCNH4 (Homo sapiens): relations recorded in HumanCyc
These relations were computed from reaction records, so a cited paper may support only one of the underlying steps.

KCNH4 catalyses a step that follows the step catalysed by ATP1A1 [PMID 2430951, 2477373, 2559024, 2838329, 8798450, 8918259 and 64 more]; ATP1A2 [PMID 2430951, 2477373, 2559024, 2838329, 8798450, 8918259 and 64 more]; ATP1A3 [PMID 2430951, 2477373, 2559024, 2838329, 8798450, 8918259 and 64 more]; ATP1A4 [PMID 2430951, 2477373, 2559024, 2838329, 8798450, 8918259 and 64 more]; ATP1B1 [PMID 2430951, 2477373, 2559024, 2838329, 8798450, 8918259 and 64 more]; ATP1B2 [PMID 2430951, 2477373, 2559024, 2838329, 8798450, 8918259 and 64 more]; ATP1B3 [PMID 2430951, 2477373, 2559024, 2838329, 8798450, 8918259 and 64 more]; FXYD2 [PMID 2430951, 2477373, 2559024, 2838329, 8798450, 8918259 and 64 more]; NKAIN1; NKAIN2; NKAIN3; NKAIN4.
KCNH4 catalyses a step that precedes the step catalysed by ATP1A1 [PMID 2430951, 2477373, 2559024, 2838329, 8798450, 8918259 and 64 more]; ATP1A2 [PMID 2430951, 2477373, 2559024, 2838329, 8798450, 8918259 and 64 more]; ATP1A3 [PMID 2430951, 2477373, 2559024, 2838329, 8798450, 8918259 and 64 more]; ATP1A4 [PMID 2430951, 2477373, 2559024, 2838329, 8798450, 8918259 and 64 more]; ATP1B1 [PMID 2430951, 2477373, 2559024, 2838329, 8798450, 8918259 and 64 more]; ATP1B2 [PMID 2430951, 2477373, 2559024, 2838329, 8798450, 8918259 and 64 more]; ATP1B3 [PMID 2430951, 2477373, 2559024, 2838329, 8798450, 8918259 and 64 more]; FXYD2 [PMID 2430951, 2477373, 2559024, 2838329, 8798450, 8918259 and 64 more]; NKAIN1; NKAIN2; NKAIN3; NKAIN4.
KCNH4 controls transport of the chemical potassium(1+) [PMID 9023774, 9230439, 9452476, 9831708, 10025409, 10219239 and 51 more].